Pathway figure: Angiogenesis and Multiple Sclerosis Pathogenesis: A Glance at New Pharmaceutical Approaches
Paper: Angiogenesis and Multiple Sclerosis Pathogenesis: A Glance at New Pharmaceutical Approaches. Maria Teresa Gentile, et al. J Clin Med. 2022 Aug;11(16):4643. PMC9410525, F1
Text mining of the figure suggests these Homo sapiens genes: IFNG, LITAF, IL17A, IL22, IL2, VEGFA, TNF, VEGFB, VEGFC, VEGFD, PGF, MAPK1, MAPK3, MAPK11, MAPK12, MAPK13, MAPK14, MAPK8, MAPK9, MAPK10

Caption: The MEK/ERK pathway represents the hub that connects many pathogenic factors involved in the onset of multiple sclerosis: inflammation, angiogenesis, and neurodegeneration. VEGF, via interaction with its receptor VEGFR, is the key protein that activates angiogenesis in response to inflammatory stimuli and is known to be neuroprotective. VEGF activates the downstream MEK/ERK pathway and is the main target of the current anti-angiogenic therapies. Moreover, ERK can be also activated in other ways, for example in microglial cells, thus contributing to inflammation and oligodendrocytes’ alterations.
